Automatic matches of the figure's words to Homo sapiens gene names (unchecked): ASB1, CRK, RAC1, CSK

Caption: Schematic overview of CagL and CagA-mediated signal transduction pathways involved in H. pylori-induced cell motility and elongation. (A) H. pylori expresses CagL at the tip of the T4SS that directly binds to β1 integrins presented on gastric epithelial cells. Activated β1 integrin stimulates FAK and Src activity in early phases of H. pylori infections. FAK phosphorylates paxillin upon infection which might contribute to c-Abl-phosphorylated Crk signaling, which could be influenced by SFK activity via paxillin or p130CAS. FAK, SFKs and Abl kinase-mediated activation of Crk proteins can regulate the actin cytoskeleton through the DOCK180/Rac1/WAVE/Arp2/3 pathway contributing to epithelial cell migration. (B) CagL-integrin binding leads to the translocation of the H. pylori pathogenic factor CagA into the host cytoplasm. CagA is rapidly phosphorylated by kinases of the Src family (SFK) and bind to a large number of host cells factors (X) in its phosphorylated and non-phosphorylated form. Tyrosine phosphorylated CagA interacts with Shp-2 and Csk to inactivate FAK and Src in late phases of H. pylori infection. While inactivated Src is replaced by activated Abl kinases to maintain CagA phosphorylation, inactive Src leads to tyrosine dephosphorylation of Src target molecules ezrin, vinculin and cortactin. Cortactin is then serine phosphorylated by H. pylori-activated ERK1/2 kinases, which crucially contributes to cell elongation. Black arrows, H. pylori-induced direct signaling pathways. Dotted arrows, H. pylori-induced or Src-mediated indirect signaling pathways. Grey arrows, inactivating signaling pathways. Red arrow, CagA injection as the central step in the regulation of focal adhesions. P, phosphorylated proteins. X, host cell proteins.
Paper: Regulation of the actin cytoskeleton in Helicobacter pylori-induced migration and invasive growth of gastric epithelial cells. Silja Wessler, et al. Cell Commun Signal. 2011;9:27-27. PMC3214149, F3
Pathway figure: Schematic overview of CagL and CagA-mediated signal transduction pathways involved in H
